# Transferred to 1.14.19.5
EC 1.14.99.32
Class: Oxidoreductases > Acting on paired donors, with incorporation or reduction of molecular oxygen > Miscellaneous

## Comment
- Transferred entry: myristoyl-CoA 11-(Z) desaturase. Now classified as EC 1.14.19.5, acyl-CoA 11-(Z)-desaturase.

## History
- EC 1.14.99.32 created 2000, deleted 2015
